Biogenesis of sRNAs from bacterial UTRs
An atlas of Hfq-bound transcripts reveals 3′ UTRs as a genomic reservoir of regulatory small RNAs. Yanjie Chao, et al. EMBO J. 2012 Oct 17;31(20):4005-4019. PMC3474919, F7

Biogenesis of sRNAs from bacterial UTRs. A 3′ UTR-derived small RNA can be either transcribed from its own promoter in the upstream coding sequence, or generated by internal processing of the associated mRNA. The common denominator is the shared use of the ρ-independent terminator of the mRNA. Hfq plays a seminal role in either pathway such that it facilitates the base pairing of the 3′ UTR-derived sRNA with trans-encoded target mRNA(s), but it may also participate in recruiting a nuclease (such as RNase E) to the 3′ end of the mRNA in the case of processing.
